L-valine biosynthesis in Methylorubrum populi (strain ATCC BAA-705 / NCIMB 13946 / BJ001) (Methylobacterium populi)

Class: Amino-acid biosynthesis

Sub-pathway: L-valine from pyruvate
Step 2 of 4: Ketol-acid reductoisomerase (NADP(+)), gene ilvC (Mpop_0361), UniProt B1ZI53, EC 1.1.1.86
  (2R)-2,3-dihydroxy-3-methylbutanoate + NADP(+) = (2S)-2-acetolactate + NADPH + H(+) [RHEA:22068]
  (2R,3R)-2,3-dihydroxy-3-methylpentanoate + NADP(+) = (S)-2-ethyl-2-hydroxy-3-oxobutanoate + NADPH + H(+) [RHEA:13493]
  Cofactors: Mg(2+)
  Function: Involved in the biosynthesis of branched-chain amino acids (BCAA). Catalyzes an alkyl-migration followed by a ketol-acid reduction of (S)-2-acetolactate (S2AL) to yield (R)-2,3-dihydroxy-isovalerate. In the isomerase reaction, S2AL is rearranged via a Mg-dependent methyl migration to produce 3-hydroxy-3-methyl-2-ketobutyrate (HMKB). In the reductase reaction, this 2-ketoacid undergoes a metal-dependent reduction by NADPH to yield (R)-2,3-dihydroxy-isovalerate.
  Evidence for the pathway: by sequence model
